A biochemical reaction

[Equation]
Campest-4-en-3-one + Oxygen + [Reduced NADPH---hemoprotein reductase] <=> (22S)-22-Hydroxycampest-4-en-3-one + [Oxidized NADPH---hemoprotein reductase] + H2O

[Compounds]
* H2O (C00001, H2O)
* Oxygen (C00007, O2)
* [Reduced NADPH---hemoprotein reductase] (C03024)
* [Oxidized NADPH---hemoprotein reductase] (C03161)
* Campest-4-en-3-one (C15785, C28H46O)
* (22S)-22-Hydroxycampest-4-en-3-one (C15796, C28H46O2)

[Substrate-product pairs]
* Campest-4-en-3-one / (22S)-22-Hydroxycampest-4-en-3-one (RC00773)

[Pathways]
* Brassinosteroid biosynthesis (map00905)
* Metabolic pathways (map01100)

Name of this reaction: campest-4-en-3-one,NADPH---hemoprotein reductase:oxygen 22S-oxidoreductase (hydroxylating)
KEGG reaction R07452

[Enzymes]
* steroid 22S-hydroxylase (EC 1.14.14.178)
* (EC 1.14.13.-)

[Orthologs]
* steroid 22S-hydroxylase (CYP90B, DWF4, K09587): Arabidopsis DWF4
* steroid 22S-hydroxylase (CYP724, D11, K12639): Arabidopsis CYP724A1
